Pathway figure: RidA Proteins Protect against Metabolic Damage by Reactive Intermediates
Paper: RidA Proteins Protect against Metabolic Damage by Reactive Intermediates. Jessica L. Irons, et al. Microbiol Mol Biol Rev. 2020 Sep;84(3):e00024-20. PMC7373157, F2

Caption: Lack of ridA uncovers a new pathway to synthesize phosphoribosyl amine (PRA). (A) PRA is the product of the PurF (phosphoribosylpyrophosphate amidotransferase, EC 2.4.2.14) enzyme (green) and an intermediate in the synthesis of the pyrimidine moiety of thiamine. Null alleles of ridA allowed purF mutants to grow in the absence of exogenous thiamine, indicating that a novel pathway to PRA had been activated (). (B) The mechanism of PRA formation activated by the loss of RidA (yellow) required PRPP (phosphoribosylpyrophosphate), threonine, IlvA (blue, serine/threonine dehydratase, EC 4.3.1.19), TrpD (orange, anthranilate synthase, EC 4.1.3.27), and an uncharacterized intermediate in the formation of 2-ketobutyrate (, , ). If present, the RidA-catalyzed reaction removes 2-aminocrotonate and prevents its role in the formation of PRA.
